Data on one enzyme class from the literature (BRENDA) (part 1 of 3)
Reaction: GDP-beta-L-fucose + N4-{N-acetyl-beta-D-glucosaminyl-(1->2)-alpha-D-mannosyl-(1->3)-[N-acetyl-beta-D-glucosaminyl-(1->2)-alpha-D-mannosyl-(1->6)]-beta-D-mannosyl-(1->4)-N-acetyl-beta-D-glucosaminyl-(1->4)-N-acetyl-beta-D-glucosaminyl}asparagine = GDP + N4-{N-acetyl-beta-D-glucosaminyl-(1->2)-alpha-D-mannosyl-(1->3)-[N-acetyl-beta-D-glucosaminyl-(1->2)-alpha-D-mannosyl-(1->6)]-beta-D-mannosyl-(1->4)-N-acetyl-beta-D-glucosaminyl-(1->4)-[alpha-L-fucosyl-(1->6)]-N-acetyl-beta-D-glucosaminyl}asparagine
Reaction and mechanism in Homo sapiens: GDP-beta-L-fucose + N4-[beta-D-GlcNAc-(1->2)-alpha-D-Man-(1->3)-[beta-D-GlcNAc-(1->2)-alpha-D-Man-(1->6)]-beta-D-Man-(1->4)-beta-D-GlcNAc-(1->4)-beta-D-GlcNAc]-L-asparaginyl-[protein] = GDP + N4-[beta-D-GlcNAc-(1->2)-alpha-D-Man-(1->3)-[beta-D-GlcNAc-(1->2)-alpha-D-Man-(1->6)]-beta-D-Man-(1->4)-beta-D-GlcNAc-(1->4)-[alpha-L-Fuc-(1->6)]-beta-D-GlcNAc]-L-asparaginyl-[protein] (alpha-2- and alpha-6-fucosyltransferases, from eukaryotic and prokaryotic origin, are grouped into a superfamily due to structural features and consensus peptide motifs in the catalytic domain) [Breton 1998]; GDP-beta-L-fucose + N4-[beta-D-GlcNAc-(1->2)-alpha-D-Man-(1->3)-[beta-D-GlcNAc-(1->2)-alpha-D-Man-(1->6)]-beta-D-Man-(1->4)-beta-D-GlcNAc-(1->4)-beta-D-GlcNAc]-L-asparaginyl-[protein] = GDP + N4-[beta-D-GlcNAc-(1->2)-alpha-D-Man-(1->3)-[beta-D-GlcNAc-(1->2)-alpha-D-Man-(1->6)]-beta-D-Man-(1->4)-beta-D-GlcNAc-(1->4)-[alpha-L-Fuc-(1->6)]-beta-D-GlcNAc]-L-asparaginyl-[protein] (type II transmembrane protein) [Miyoshi 1999]; GDP-beta-L-fucose + N4-[beta-D-GlcNAc-(1->2)-alpha-D-Man-(1->3)-[beta-D-GlcNAc-(1->2)-alpha-D-Man-(1->6)]-beta-D-Man-(1->4)-beta-D-GlcNAc-(1->4)-beta-D-GlcNAc]-L-asparaginyl-[protein] = GDP + N4-[beta-D-GlcNAc-(1->2)-alpha-D-Man-(1->3)-[beta-D-GlcNAc-(1->2)-alpha-D-Man-(1->6)]-beta-D-Man-(1->4)-beta-D-GlcNAc-(1->4)-[alpha-L-Fuc-(1->6)]-beta-D-GlcNAc]-L-asparaginyl-[protein] (fucosyltransferase gene superfamily) [Miyoshi 1999]
Natural substrates and products in Homo sapiens: one of the enzymes involved in the synthesis of N-linked glycans of the GpIIb/IIIa (CD41a) which is present in megakaryocytes and platelets [Bany-Laszewicz 2004]; GDP-L-fucose + N4-[N-acetyl-beta-D-glucosaminyl-(1,2)-alpha-D-mannosyl-(1,3)-[N-acetyl-beta-D-glucosaminyl-(1,2)-alpha-D-mannosyl-(1,6)]-beta-D-mannosyl-(1,4)-N-acetyl-beta-D-glucosaminyl-(1,4)-N-acetyl-beta-D-glucosaminyl]asparagine -> GDP + N4-(N-acetyl-beta-D-glucosaminyl-(1,2)-alpha-D-mannosyl-(1,3)-[N-acetyl-beta-D-glucosaminyl-(1,2)-alpha-D-mannosyl-(1,6)]-beta-D-mannosyl-(1,4)-N-acetyl-beta-D-glucosaminyl-(1,4)-[alpha-L-fucosyl-(1,6)]-N-acetyl-beta-D-glucosaminyl)asparagine (alpha1,6-fucosylation, also referred to as core fucosylation, plays an essential role in various pathophysiological events. FUT8 null mice shows severe growth retardation and emphysema-like lung-destruction as a result of the dysfunction of epidermal growth factor and transforming growth factor-beta receptors) [Ihara 2007]; GDP-beta-L-fucose + N4-[N-acetyl-beta-D-glucosaminyl-(1->2)-alpha-D-mannosyl-(1->3)-[N-acetyl-beta-D-glucosaminyl-(1->2)-alpha-D-mannosyl-(1->6)]-beta-D-mannosyl-(1->4)-N-acetyl-beta-D-glucosaminyl-(1->4)-N-acetyl-beta-D-glucosaminyl]asparagine -> GDP + N4-[N-acetyl-beta-D-glucosaminyl-(1->2)-alpha-D-mannosyl-(1->3)-[N-acetyl-beta-D-glucosaminyl-(1->2)-alpha-D-mannosyl-(1->6)]-beta-D-mannosyl-(1->4)-N-acetyl-beta-D-glucosaminyl-(1->4)-[alpha-L-fucosyl-(1->6)]-N-acetyl-beta-D-glucosaminyl]asparagine [Sasaki 2013]
Substrates and products in Homo sapiens: GDP-L-fucose + asialo-agalactotransferrin glycopeptide -> GDP + L-fucose alpha-1,6 bound to the asparagine-linked N-acetylglucosamine of the asialo-agalactotransferrin glycopeptide [Voynow 1988]; GDP-L-fucose + asialo-agalactotransferrin glycopeptide -> GDP + L-fucose alpha-1,6 bound to the asparagine-linked N-acetylglucosamine of the asialo-agalactotransferrin glycopeptide (human transferrin) [Kaminska 2001]; GDP-L-fucose + N4-[N-acetyl-beta-D-glucosaminyl-(1-2)-alpha-D-mannosyl-(1-3)-[N-acetyl-beta-D-glucosaminyl-(1-2)-alpha-D-mannosyl-(1-6)]-beta-D-mannosyl-(1-4)-N-acetyl-beta-D-glucosaminyl-(1-4)-N-acetyl-beta-D-glucosaminyl]asparagine -> GDP + N4-[N-acetyl-beta-D-glucosaminyl-(1-2)-alpha-D-mannosyl-(1-3)-[N-acetyl-beta-D-glucosaminyl-(1-2)-alpha-D-mannosyl-(1-6)]-beta-D-mannosyl-(1-4)-N-acetyl-beta-D-glucosaminyl-(1-4)-[alpha-L-fucosyl-(1-6)]-N-acetyl-beta-D-glucosaminyl]asparagine (i.e. GnGn-peptide) [Uozumi 1996a, Yanagidani 1997]; GDP-L-fucose + N4-[N-acetyl-beta-D-glucosaminyl-(1-2)-alpha-D-mannosyl-(1-3)-[N-acetyl-beta-D-glucosaminyl-(1-2)-alpha-D-mannosyl-(1-6)]-beta-D-mannosyl-(1-4)-N-acetyl-beta-D-glucosaminyl-(1-4)-N-acetyl-beta-D-glucosaminyl]asparagine-bi-(4-(2-pyridylamino)butylamine) -> GDP + N4-[N-acetyl-beta-D-glucosaminyl-(1-2)-alpha-D-mannosyl-(1-3)-[N-acetyl-beta-D-glucosaminyl-(1-2)-alpha-D-mannosyl-(1-6)]-beta-D-mannosyl-(1-4)-N-acetyl-beta-D-glucosaminyl-(1-4)-[alpha-L-fucosyl-(1-6)]-N-acetyl-beta-D-glucosaminyl]asparagine-bi-(4-(2-pyridylamino)butylamine) (i.e. GnGn-bi-Asn-PABA, synthetic substrate, fluorescent assay; product: i.e. GnGnF-bi-Asn-PABA) [Uozumi 1996a, Yanagidani 1997]; GDP-L-fucose + N4-[N-acetyl-beta-D-glucosaminyl-(1-2)-alpha-D-mannosyl-(1-3)-[N-acetyl-beta-D-glucosaminyl-(1-2)-alpha-D-mannosyl-(1-6)]-beta-D-mannosyl-(1-4)-N-acetyl-beta-D-glucosaminyl-(1-4)-N-acetyl-beta-D-glucosaminyl]asparagine-bi-(4-(2-pyridylamino)butylamine) -> GDP + N4-[N-acetyl-beta-D-glucosaminyl-(1-2)-alpha-D-mannosyl-(1-3)-[N-acetyl-beta-D-glucosaminyl-(1-2)-alpha-D-mannosyl-(1-6)]-beta-D-mannosyl-(1-4)-N-acetyl-beta-D-glucosaminyl-(1-4)-[alpha-L-fucosyl-(1-6)]-N-acetyl-beta-D-glucosaminyl]asparagine-bi-(4-(2-pyridylamino)butylamine) (acceptor substrate is derived from bovine gamma-globulin; product: i.e. GnGnF-bi-Asn-PABA) [Uozumi 1996a, Yanagidani 1997]; GDP-L-fucose + asialo-agalactotransferrin glycopeptide -> GDP + L-fucose alpha-1,6 bound to the asparagine-linked N-acetylglucosamine of the asialo-agalactotransferrin glycopeptide (biantennary to tetraantennary substrates, with the triantennary substrate showing the highest activity) [Kaminska 1998, Miyoshi 1999]
Substrates and products in Homo sapiens: beta-D-mannosyl-(1-6)-[alpha-D-mannosyl-(1-3)-]-beta-D-mannosyl-(1-4)-N-acetyl-beta-D-glucosaminyl-(1-4)-N-acetyl-beta-D-glucosaminoyl-asparagine is no substrate [Kaminska 1998]; GDP-L-fucose + N4-[N-acetyl-beta-D-glucosaminyl-(1-2)-alpha-D-mannosyl-(1-3)-[N-acetyl-beta-D-glucosaminyl-(1-2)-alpha-D-mannosyl-(1-6)]-beta-D-mannosyl-(1-4)-N-acetyl-beta-D-glucosaminyl-(1-4)-N-acetyl-beta-D-glucosaminyl]asparagine -> GDP + N4-[N-acetyl-beta-D-glucosaminyl-(1-2)-alpha-D-mannosyl-(1-3)-[N-acetyl-beta-D-glucosaminyl-(1-2)-alpha-D-mannosyl-(1-6)]-beta-D-mannosyl-(1-4)-N-acetyl-beta-D-glucosaminyl-(1-4)-[alpha-L-fucosyl-(1-6)]-N-acetyl-beta-D-glucosaminyl]asparagine [Miyoshi 1999]; GDP-beta-L-fucose + Asn-linked agalacto-biantennary sugar chain -> ? [Ihara 2006]; GDP-beta-L-fucose + reducing terminal GlcNAc of the core structure of asparagine-linked oligosaccharide -> ? (rapid equilibrium random mechanism) [Ihara 2006]; GDP-L-fucose + asialo-agalactofetuin -> ? [Muinelo-Romay 2008]; GDP-L-fucose + N4-[N-acetyl-beta-D-glucosaminyl-(1-2)-alpha-D-mannosyl-(1-3)-[N-acetyl-beta-D-glucosaminyl-(1-2)-alpha-D-mannosyl-(1-6)]-beta-D-mannosyl-(1-4)-N-acetyl-beta-D-glucosaminyl-(1-4)-N-acetyl-beta-D-glucosaminyl]asparagine-bi-(4-(2-pyridylamino)butylamine -> GDP + N4-[N-acetyl-beta-D-glucosaminyl-(1-2)-alpha-D-mannosyl-(1-3)-[N-acetyl-beta-D-glucosaminyl-(1-2)-alpha-D-mannosyl-(1-6)]-beta-D-mannosyl-(1-4)-N-acetyl-beta-D-glucosaminyl-(1-4)-[alpha-L-fucosyl-(1-6)]-N-acetyl-beta-D-glucosaminyl]asparagine-bi-(4-(2-pyridylamino)butylamine) (pH 7.0, 37°C, 6 h, reaction stopped by heating at 100°C for 1 min) [Matsumoto 2009, Matsumoto 2008]; GDP-L-fucose + N4-[N-acetyl-beta-D-glucosaminyl-(1-2)-alpha-D-mannosyl-(1-3)-[N-acetyl-beta-D-glucosaminyl-(1-2)-alpha-D-mannosyl-(1-6)]-beta-D-mannosyl-(1-4)-N-acetyl-beta-D-glucosaminyl-(1-4)-N-acetyl-beta-D-glucosaminyl]asparagine => GDP + N4-[N-acetyl-beta-D-glucosaminyl-(1-2)-alpha-D-mannosyl-(1-3)-[N-acetyl-beta-D-glucosaminyl-(1-2)-alpha-D-mannosyl-(1-6)]-beta-D-mannosyl-(1-4)-N-acetyl-beta-D-glucosaminyl-(1-4)-[alpha-L-fucosyl-(1-6)]-N-acetyl-beta-D-glucosaminyl]asparagine [Koetzler 2012]; GDP-L-fucose + fibulin-1C -> ? [Muinelo-Romay 2011]; GDP-L-fucose + glucose regulated glycoprotein of 94 kDa -> ? [Muinelo-Romay 2011]; GDP-L-fucose + IgG Fc binding protein -> ? [Muinelo-Romay 2011]; GDP-L-fucose + immunoglobulin alpha-1 constant region -> ? [Muinelo-Romay 2011]; GDP-L-fucose + immunoglobulin G B12 heavy chain -> ? [Muinelo-Romay 2011]
Substrates and products in Homo sapiens: GDP-L-fucose + platelet glycoprotein IIIa -> ? [Muinelo-Romay 2011]; GDP-L-fucose + polymeric immunoglobulins receptor -> ? [Muinelo-Romay 2011]; GDP-L-fucose + vascular adhesion protein 1 -> ? [Muinelo-Romay 2011]; the enzyme catalyzes the transfer of a fucose residue from GDP-fucose to the innermost GlcNAc of hybrid and complex N-linked oligosaccharides via alpha(1,6)linkage [Muinelo-Romay 2011]; GDP-L-fucose + 4-methylumbelliferyl-N,N',N''-triacetyl chitotriose -> ? [Ihara 2010]; GDP-L-fucose + 4-nitrophenyl penta-N-acetylchitopentaoside -> GDP + ? [Ihara 2010]; GDP-L-fucose + 4-nitrophenyl tetra-N-acetylchitotetraose -> GDP + ? [Ihara 2010]; GDP-L-fucose + 4-nitrophenyl tri-N-acetylchitotriose -> ? [Ihara 2010]; GDP-L-fucose + N4-[N-acetyl-beta-D-glucosaminyl-(1-2)-alpha-D-mannosyl-(1-3)-[N-acetyl-beta-D-glucosaminyl-(1-2)-alpha-D-mannosyl-(1-6)]-beta-D-mannosyl-(1-4)-N-acetyl-beta-D-glucosaminyl-(1-4)-N-acetyl-beta-D-glucosaminyl]asparagine => GDP + N4-[N-acetyl-beta-D-glucosaminyl-(1-2)-alpha-D-mannosyl-(1-3)-[N-acetyl-beta-D-glucosaminyl-(1-2)-alpha-D-mannosyl-(1-6)]-beta-D-mannosyl-(1-4)-N-acetyl-beta-D-glucosaminyl-(1-4)-[alpha-L-fucosyl-(1-6)]-N-acetyl-beta-D-glucosaminyl]asparagine (the enzyme does not utilize the reducing terminal GlcNAc for fucose transfer but shows a preference for the third GlcNAc residue from the nonreducing terminus of the acceptor) [Ihara 2010]; GlcNAc, chitobiose and chitotriose do not serve as active substrates [Ihara 2010]; GDP-beta-fucose + Gal-N-acetylglucosaminyl-Man5-GlcNAc2-erythropoietin -> GDP + L-fucose alpha-1,6 bound to the erythropoitin-linked N-acetylglucosamine of Gal-N-acetylglucosaminyl-Man5 + GDP [Yang 2016]; GDP-beta-fucose + Gal-N-acetylglucosaminyl-Man5-GlcNAc2-(N-(9-fluorenyl)methoxycarbonyl)asparagine -> GDP + L-fucose alpha-1,6 bound to Gal-N-acetylglucosaminyl-Man5-GlcNAc2-(N-(9-fluorenyl)methoxycarbonyl)asparagine (100% yield) [Yang 2017]; GDP-beta-fucose + Man5-GlcNAc2-(N-(9-fluorenyl)methoxycarbonyl)asparagine -> GDP + L-fucose alpha-1,6 bound to Man5-GlcNAc2-(N-(9-fluorenyl)methoxycarbonyl)asparagine (30% yield) [Yang 2017]; GDP-beta-L-fucose + Gal-N-acetylglucosaminyl-Man5-GlcNAc2-HIV-1 V3 glycopeptide -> GDP + L-fucose alpha-1,6-bound to Gal-N-acetylglucosaminyl-Man5-GlcNAc2-HIV-1 V3 glycoprotein (100% yield) [Yang 2017]; GDP-beta-L-fucose + Man5-GlcNAc2-erythropoietin -> GDP + L-fucose alpha-1,6-bound to Man5-GlcNAc2-erythropoietin (FUT8 is able to core-fucosylate Man5GlcNAc2 glycan in vitro in the context of reythropoietin, lacking an unmodified GlcNAc moiety at the alpha1,3-arm, 90% yield) [Yang 2017]
Substrates and products in Homo sapiens: GDP-beta-L-fucose + Man5-GlcNAc2-HIV-1 V3 glycopeptide -> GDP + L-fucose alpha-1,6-bound to Man5-GlcNAc2-HIV-1 V3 glycoprotein (50% yield) [Yang 2017]; free N-glycans lacking an unmasked alpha-1,3-arm GlcNAc moiety are not FUT8 substrates. Man5GlcNAc2 glycan can be efficiently core-fucosylated by FUT8 in an appropriate protein/peptide context, such as with the erythropoietin protein, a V3 polypeptide derived from HIV-1 gp120, or a simple 9-fluorenylmethyl chloroformate-protected Asn moiety. When placed in the V3 polypeptide context, a mature bi-antennary complex-type N-glycan also can be core-fucosylated by FUT8, albeit at much lower efficiency than the Man5GlcNAc2 peptide [Yang 2017]
Metals and ions in Homo sapiens: Ca2+ (activation) [Kaminska 1998, Miyoshi 1999]; Mg2+ (activation) [Kaminska 1998, Miyoshi 1999]; Mg2+ (fibroblast, required) [Miyoshi 1999]; Mg2+ [Muinelo-Romay 2008]
Inhibitors (-) in Homo sapiens: Cd2+ [Yanagidani 1997, Miyoshi 1999]; Co2+ [Yanagidani 1997, Miyoshi 1999]; Cu2+ [Yanagidani 1997, Miyoshi 1999]; no inhibition by EDTA, Mg2+, Ca2+ [Yanagidani 1997]; Ni2+ [Yanagidani 1997, Miyoshi 1999]; 2-mercaptoethanol (inactivation) [Kaminska 1998]; Cu2+ (strong inhibition) [Kaminska 1998]; Ni2+ (strong inhibition) [Kaminska 1998]; Zn2+ (strong inhibition) [Kaminska 1998]; Zn2+ [Miyoshi 1999]; diethyl dicarbonate (10 mM, about 90% inhibition) [Kaminska 2003]; GDP [Kaminska 2003, Ihara 2006]; GMP [Kaminska 2003, Ihara 2006]; GTP [Kaminska 2003, Ihara 2006]; iodoacetamide (10 mM, about 50% inhibition) [Kaminska 2003]; iodoacetic acid (10 mM, 35% inhibition) [Kaminska 2003]; Mersalyl (5 mM, complete inhibition, inhibition can be very significantly prevented by GDP-fucose, GDP or GnGnGp) [Kaminska 2003]; methyl iodide (1 mM, about 70% inhibition) [Kaminska 2003]; PCMB (5 mM, complete inhibition, inhibition can be very significantly prevented by GDP-fucose, GDP or GnGnGp) [Kaminska 2003]; Phenylglyoxal (10 mM, 90% inhibition) [Kaminska 2003]; pyridoxal 5'-phosphate (10 mM, about 85% inhibition) [Kaminska 2003]; ADP [Ihara 2006]; CDP [Ihara 2006]; dGDP [Ihara 2006]; diphosphate [Ihara 2006]; GDP-glucose [Ihara 2006]; GDP-mannose [Ihara 2006]; IDP [Ihara 2006]; TDP [Ihara 2006]; UDP [Ihara 2006]; XDP [Ihara 2006]; gefitinib [Matsumoto 2008]; GDP (strong inhibitor) [Koetzler 2012]; GMP (weak inhibitor) [Koetzler 2012]; methyl (1Z)-N-[[5-(2-amino-6-oxo-1,6-dihydro-9H-purin-9-yl)pentyl]sulfanyl]-3-[(beta-L-fucopyranosyl)oxy]propanimidate (analogue of guanosine 5'-diphospho-beta-L-fucose. 57% inhibition at 0.1 microM) [Manabe 2017]
Ki in Homo sapiens: 0.0036 mM for GDP [Ihara 2006]; 0.0077 mM for dGDP [Ihara 2006]; 0.046 mM for GTP [Ihara 2006]; 0.24 mM for GDP-mannose [Ihara 2006]; 0.36 mM for GDP-glucose [Ihara 2006]; 1.3 mM for XDP [Ihara 2006]; 2.3 mM for GMP [Ihara 2006]; 2.4 mM for IDP [Ihara 2006]; 3.1 mM for CDP [Ihara 2006]; 3.9 mM for ADP [Ihara 2006]; 4.1 mM for UDP [Ihara 2006]; 4.3 mM for diphosphate [Ihara 2006]; 5.3 mM for TDP [Ihara 2006]; 0.0036 mM for GDP (pH and temperature not specified in the publication) [Koetzler 2012]; 2.8 mM for GMP (pH and temperature not specified in the publication) [Koetzler 2012]
KM in Homo sapiens: 0.066 mM for asialo-agalacto-transferrin-glycopeptide [Voynow 1988, Miyoshi 1999]; 0.028 mM for GDP-L-fucose [Kaminska 1998, Miyoshi 1999]; 0.029 mM for asialo-agalacto-transferrin-glycopeptide [Kaminska 1998, Miyoshi 1999]; 0.0042 mM for GDP-L-fucose [Miyoshi 1999]; 0.03 mM for GDP-L-fucose [Kaminska 2003]; 0.0129 mM for Asn-linked agalacto-biantennary sugar chain [Ihara 2006]; 0.0193 mM for GDP-beta-L-fucose [Ihara 2006]; 0.012 mM for N4-[N-acetyl-beta-D-glucosaminyl-(1-2)-alpha-D-mannosyl-(1-3)-[N-acetyl-beta-D-glucosaminyl-(1-2)-alpha-D-mannosyl-(1-6)]-beta-D-mannosyl-(1-4)-N-acetyl-beta-D-glucosaminyl-(1-4)-N-acetyl-beta-D-glucosaminyl]asparagine (pH and temperature not specified in the publication) [Koetzler 2012]
kcat in Homo sapiens: 0.45 s-1 for N4-[N-acetyl-beta-D-glucosaminyl-(1-2)-alpha-D-mannosyl-(1-3)-[N-acetyl-beta-D-glucosaminyl-(1-2)-alpha-D-mannosyl-(1-6)]-beta-D-mannosyl-(1-4)-N-acetyl-beta-D-glucosaminyl-(1-4)-N-acetyl-beta-D-glucosaminyl]asparagine (pH and temperature not specified in the publication) [Koetzler 2012]
Specific activity in Homo sapiens: lentil lectin-based assay method development [Voynow 1988]; 0.00000025 µmol/min/mg (COS-1 cells) [Yanagidani 1997]; 0.0000355 µmol/min/mg (recombinant enzyme from COS-1 cells) [Yanagidani 1997]; 0.497 µmol/min/mg (purified enzyme) [Yanagidani 1997]; kinetics [Kaminska 1998]; 0.455 µmol/min/mg (purified enzyme) [Kaminska 1998]; activity in hepatic disease [Miyoshi 1999]; 0.417 µmol/min/mg [Ihara 2006]; alpha(1,6)FT activity is considerably higher in colorectal tumour tissue than in healthy tissue and is related to gender, lymph node metastasis, type of growth and tumour stage [Muinelo-Romay 2008]; average activity 2.0 U/l [Matsumoto 2009]; 44.1 U/l in HEK-293 cells transfected with epidermal growth factor receptor and FUT8, 1.8 U/l in HEK-293 cells transfected only with epidermal growth factor receptor [Matsumoto 2008]
Function in Homo sapiens: malfunction (enzyme down-regulation promotes hemoglobin production and erythroid differentiation) [Sasaki 2013]; physiological function (enzyme overexpression inhibits hemoglobin production in erythroleukemia cells) [Sasaki 2013]; physiological function (FUT8 potentially forms homodimers in vivo via intermolecular hydrophobic interactions involving alpha-helical domains. alpha-Helical and SH3 domains are all required for enzymatic activity. The SH3 domain locates in close proximity to the alpha-helical domain in an intermolecular manner) [Ihara 2020]; physiological function (FUT8 is the sole enzyme responsible for the N-acetylglucosaminyltransferase GnT I-independent core fucosylation pathway. In a a stable HEK-293S GnT I-/- cell line with either knockdown of FUT8, the erythropoietin produced shows the pure Man5GlcNAc2 glycoform, whereas that produced from the FUT8-overexpressing cell line is fully core-fucosylated oligomannose glycan (Man5GlcNAc2Fuc)) [Yang 2016]; physiological function (the SH3 domain of Fut8, located at the luminal side of the Golgi apparatus, is essential for FUT8 activity both in cells and in vitro. Residue His535 in the SH3 domain is the critical residue for enzymatic activity of FUT8. Ribophorin I (RPN1), a subunit of the oligosaccharyltransferase complex, is an SH3-dependent binding protein of FUT8. RPN1 knockdown decreases both FUT8 activity and core fucose levels) [Tomida 2020]
Expression in Homo sapiens: up-regulated (enzyme activity is upregulated in colon cancer cells) [Muinelo-Romay 2011]; up-regulated (enzyme expression is positively regulated by c-Myc and c-Myb) [Sasaki 2013]
Localisation in Homo sapiens: lysosome [Kaminska 2001]; membrane [Kaminska 2001]; alpha-granules and dense bodies of blood platelets [Kaminska 2001]; Golgi apparatus (typical type II membrane protein, which is localized in the Golgi apparatus) [Ihara 2006]; membrane (a transmembrane protein) [Koetzler 2012]; cell surface (Fut8 partially localizes to the cell surface in an SH3-dependent manner) [Tomida 2020]; Golgi apparatus (Fut8 has an Src homology 3 (SH3) domain at the luminal side of the Golgi apparatus) [Tomida 2020]
Source tissue in Homo sapiens: skin fibroblast [Voynow 1988, Miyoshi 1999]; blood platelet (thrombin-activated neutrophils release cathepsin G and elastase during coagulation of blood, which promotes the degranulation of platelets and hence the secretion of alpha-6-fucosyltransferase) [Kaminska 2001, Kaminska 1998, Miyoshi 1999]; hepatoma cell [Uozumi 1996a]; liver [Uozumi 1996a]; serum [Uozumi 1996a, Miyoshi 1999]; MKN-45 cell [Yanagidani 1997, Miyoshi 1999]; hepatoma cell (expression in hepatoma tissues and their surrounding tissues and in tissues with chronic disease, overview) [Miyoshi 1999]; liver (enzyme is expressed in hepatoma tissues and their surrounding tissues with chronic disease, but not in normal liver) [Miyoshi 1999]; lung cancer cell line [Miyoshi 1999]; blood platelet [Kaminska 2003]; blood platelet (heavy load of 6FucT) [Bany-Laszewicz 2004]; hematopoietic stem cell (CD34+ cell, activity of 6FucT increases ahead of, and thereafter concomitantly with, cells expressing the CD41a antigen. When the CD41a+ subpopulation of cells is immunoselected (using anti-CD61 i.e. anti GpIIIa antibodies), its 6FucT activity increases proportionally to the yield of DC61+ cells) [Bany-Laszewicz 2004]; megakaryocyte (heavy load of 6FucT) [Bany-Laszewicz 2004]; embryo (14 splice variants of the alpha6-fucosyltransferase gene are expressed early in human embryos) [Martinez-Duncker 2004]; colorectal cancer cell (a significant increase in the alpha(1,6)FT expression in colorectal tumour tissues as compared to healthy and transitional tissues, inflammatory lesions and adenomas is observed) [Muinelo-Romay 2008]; blood plasma [Matsumoto 2009]; A-549 cell [Matsumoto 2008]; HEK-293 cell [Matsumoto 2008, Koetzler 2012]; colorectal cancer cell [Muinelo-Romay 2011]; erythroleukemia cell [Sasaki 2013]; K-562 cell [Sasaki 2013]; HEK-293S cell [Yang 2016]
Post-translational modification in Homo sapiens: no glycoprotein (no N-glycosylation sites in predicted amino acid sequence) [Yanagidani 1997, Miyoshi 1999]
Variants in Homo sapiens: gene transfection to human hepatoma and mice mutants, overexpression and effects on tumour growth [Miyoshi 1999]; D368A (inactive mutant enzyme) [Ihara 2007]; D409A (inactive mutant enzyme) [Ihara 2007]; D410A (mutant enzyme is fully active, similar to the wild-type enzyme) [Ihara 2007]; D453A (inactive mutant enzyme) [Ihara 2007]; E373A (inactive mutant enzyme) [Ihara 2007]; K369A (inactive mutant enzyme) [Ihara 2007]; S469A (inactive mutant enzyme) [Ihara 2007]; Y382A (inactive mutant enzyme) [Ihara 2007]; 293/EGFR/FUT8, HEK-293 cells transfected with epidermal growth factor receptor and FUT8, increased fucosylation of EGFR, about 20% increase of cellular growth in response to epidermal growth factor stiumlation, enhanced cellular sensitivity to gefitinib, decrease of epidermal growth factor-mediated phosphorylation of mitogen-activated protein kinase [Matsumoto 2008]; 293/EGFR/shFUT8, stable knockdown mutant of intrinsic FUT8, about 20% decrease of cellular growth in response to epidermal growth factor stimulation [Matsumoto 2008]; A549/FUT8, overexpression of FUT8 [Matsumoto 2008]; A549/shFUT8, knockdown mutant of intrinsic FUT8, no enzyme activity, decrease of cellular growth in response to epidermal growth factor stimulation, decreased sensitivity of A549 cells to gefitinib [Matsumoto 2008]; D368A/K369A/V370A/G371A/T372A (inactive mutant of the flexible loop) [Sasaki 2013]; R365A/R366A (inactive mutant of the donor substrate-binding domain) [Sasaki 2013]; D32C (mutation introduces covalent dimerization, activity is similar to wild-type) [Ihara 2020]; the N-terminal alpha-helical domain is required for the full activity. The deletion of residues 1-67 and residues 1-108 has no effect on the activity. Further deletion results in the loss of activity [Ihara 2020]
Subunits in Homo sapiens: x * 60000, SDS-PAGE [Yanagidani 1997, Miyoshi 1999, Ihara 2006]; monomer (1 * 58000, SDS-PAGE) [Kaminska 1998, Miyoshi 1999]; x * 34000 + x * 39000 [Miyoshi 1999]; monomer (1 * 62000, SDS-PAGE) [Koetzler 2012]
Molecular weight in Homo sapiens: amino acid sequence, alignment and comparison [Yanagidani 1997, Miyoshi 1999]; 60000 Da (x * 60000, SDS-PAGE) [Yanagidani 1997, Miyoshi 1999, Ihara 2006]; amino acid sequence alignment and comparison of conserved regions, consensus peptide motif [Breton 1998, Miyoshi 1999]; hydrophobic cluster analysis, peptide motif regions [Breton 1998]; 58000 Da (gel filtration) [Kaminska 1998]; 34000 Da (x * 34000 + x * 39000) [Miyoshi 1999]; 39000 Da (x * 34000 + x * 39000) [Miyoshi 1999]; 58000 Da (1 * 58000, SDS-PAGE) [Miyoshi 1999]; 62000 Da (1 * 62000, SDS-PAGE) [Koetzler 2012]
pH optimum in Homo sapiens: 8 (assay at) [Voynow 1988]; 6 (assay at) [Kaminska 2001]; 7.5 [Yanagidani 1997]; 6 [Kaminska 1998]; 7.4 (assay at) [Muinelo-Romay 2008]; 7 (assay at) [Matsumoto 2009, Matsumoto 2008]
pH range in Homo sapiens: 4.5-8.5 [Kaminska 1998]
Temperature optimum in Homo sapiens: 37 °C (assay at) [Voynow 1988, Kaminska 2001, Uozumi 1996a, Kaminska 1998, Muinelo-Romay 2008, Matsumoto 2009, Matsumoto 2008]; 30-37 °C [Yanagidani 1997, Miyoshi 1999]
pH stability in Homo sapiens: 4-10 [Yanagidani 1997, Miyoshi 1999]
Crystal structure in Homo sapiens: hanging drop vapor diffusion method, crystal structure at 2.6 A resolution [Ihara 2007]; co-crystallized with GDP-L-fucose [Koetzler 2012]; molecular modeling predicts homophilic dimerization. Residues Ala123, Leu130, and Leu137 of alpha1-helix, and Ala149, Leu156, Ile163, Leu170 of the alpha2-helix all contribute to the formation of the hydrophobic core in the four alpha-helices bundle. The bundle is formed via intermolecular and intramolecular hydrophobic interactions and provides an interface for other intermolecular interactions. In the prediction, each of the SH3 domains is located in close proximity to the interface formed by the alpha-helical domain of the counterpart in the predicted dimer [Ihara 2020]; structure of FUT8 complexed with GDP and a biantennary complex N-glycan (G0). FUT8 follows an SN2 mechanism and deploys a series of loops and an alpha-helix which all contribute in forming the binding site. An exosite, formed by one of these loops and an SH3 domain, is responsible for the recognition of branched sugars, making contacts specifically to the alpha-1,3 arm GlcNAc, required for catalysis [Garcia-Garcia 2020]
Cloning in Homo sapiens: cloned from cDNA library of MKN45 cells, DNA sequence determination and analysis [Yanagidani 1997]; complete genomic organization for the gene and cloning of two retina splice variants. The presence of the 5'-untranslated exon B diminishes the amount of FUT8 transcript and decreases the alpha6-fucosyltransferase activity by two-thirds, as compared to FUT8 transcripts starting with exon A or C [Martinez-Duncker 2004]; large-scale production system for recombinant human FUT8, in which the enzyme is produced in soluble form by baculovirus-infected insect cells [Ihara 2006]; mutant enzymes expressed in COS-1 cells [Ihara 2007]; expressed in Sf9 insect cells as soluble enzyme lacking the transmembrane region [Koetzler 2012]; expression in Sf21 and in COS-1cell [Ihara 2020]
Purification in Homo sapiens: from serum by affinity chromatography with a GDP-hexanolamine resin [Uozumi 1996a]; by affinity chromatography with GDP-hexanolamine resin and GnGn-bi-Asn-resin [Yanagidani 1997]; from blood platelets by affinity chromatography with an asialo-agalacto-transferrin-glycopeptide resin [Kaminska 1998]
Application in Homo sapiens: medicine (enzyme of blood platelets is a diagnostic marker for the ploidy level of megakaryocytes in thrombocytopenia) [Kaminska 1998]; medicine (serum alpha1-6-fucosylated alpha-fetoprotein is employed for an early diagnosis of patients with hepatoma and hepatic disease) [Miyoshi 1999]; medicine (the enzyme is a candidate for the earliest marker of megakaryocyte-commitment in cultured hematopoietic stem cells. Such a marker should allow an earlier detection and earlier transplantation of patients own, ex vivo expanded, megakaryocyte progenitors) [Bany-Laszewicz 2004]; medicine (the enzymatic product of core alpha1,6-fucosyltransferase plays a major role in a plethora of pathological conditions, e.g. in prognosis of hepatocellular carcinoma and in colon cancer) [Koetzler 2012]

Enzyme: EC 2.4.1.68: glycoprotein 6-alpha-L-fucosyltransferase.
Class: Transferases > Glycosyltransferases > Hexosyltransferases
Synonyms: 6FucT, alpha(1,6)FT, alpha(1,6)fucosyltransferase, alpha-1,6-fucosyltransferase, alpha-6-fucosyltransferase, alpha1,6-fucosyltransferase, alpha1,6-FucT, alpha1,6FucT, alpha1-6,fucosyltransferase, alpha1-6FucT, alpha6FucT, fucosyltransferase 8, fucosyltransferase, guanosine diphosphofucose-glycoprotein, FUT8, GDP-fucose glycoprotein fucosyltransferase, GDP-fucose-glycoprotein fucosyltransferase, GDP-L-fuc:N-acetyl-beta-D-glucosaminide alpha1-6fucosyltransferase, GDP-L-fucose-glycoprotein fucosyltransferase, GDP-L-fucose:2-acetamido-2-deoxy-beta-D-glucoside 6-alpha-L-fucosyltransferase, GDPfucose glycoprotein fucosyltransferase, glycoprotein fucosyltransferase, guanosine diphosphofucose-glycoprotein fucosyltransferase, NodZ, NodZ fucosyltransferase
KEGG pathways: N-Glycan biosynthesis; Various types of N-glycan biosynthesis
MetaCyc pathways: complex N-linked glycan biosynthesis (vertebrates)
Protein in Homo sapiens: studied in [Voynow 1988, Kaminska 2001, Uozumi 1996a, Kaminska 1998, Kaminska 2003, Bany-Laszewicz 2004, Martinez-Duncker 2004, Ihara 2006, Muinelo-Romay 2008, Matsumoto 2008, Muinelo-Romay 2011, Ihara 2010]; FUT8 (Q9BYC5) [Yanagidani 1997, Miyoshi 1999, Ihara 2007, Matsumoto 2009, Koetzler 2012, Sasaki 2013, Ihara 2020, Yang 2016, Yang 2017, Tomida 2020, Garcia-Garcia 2020]; FUT8 (Q9BYC5) (gene FUT8) [Breton 1998]; FUT8 (Q9BYC5) (isoform FUT8) [Manabe 2017]
Names used in Homo sapiens: alpha-6-fucosyltransferase [Kaminska 2001]; alpha1-6FucT [Uozumi 1996a, Yanagidani 1997, Koetzler 2012]; alpha6FucT [Kaminska 2003]; 6FucT [Bany-Laszewicz 2004]; alpha1,6-fucosyltransferase [Bany-Laszewicz 2004, Matsumoto 2008, Koetzler 2012, Ihara 2010, Sasaki 2013]; FUT8 [Ihara 2006, Ihara 2007, Matsumoto 2009, Matsumoto 2008, Koetzler 2012, Muinelo-Romay 2011, Ihara 2010, Sasaki 2013, Manabe 2017]; alpha(1,6)FT [Muinelo-Romay 2008, Muinelo-Romay 2011]; alpha(1,6)fucosyltransferase [Muinelo-Romay 2008, Muinelo-Romay 2011]; alpha1-6,fucosyltransferase [Matsumoto 2009]

References:
[Voynow 1988] Voynow, J.A.; Scanlin, T.F.; Glick, M.C. A quantitative method for GDP-L-Fuc:N-acetyl-beta-D-glucosaminide alpha 1-6fucosyltransferase activity with lectin affinity chromatography (1988), Anal. Biochem., 168, 367-373.
[Kaminska 2001] Kaminska, J.; Musielak, M.; Nowicka, A.; Wozniewicz, B.; Koscielak, J. Neutrophils promote the release of alpha-6-fucosyltransferase from blood platelets through the action of cathepsin G and elastase (2001), Biochimie, 83, 739-742.
[Uozumi 1996a] Uozumi, N.; Teshima, T.; Yamamoto, T.; Nishikawa, A.; Gao, Y.E.; Miyoshi, E.; Gao, C.X.; Noda, K.; Islam, K.N.; et al. A fluorescent assay method for GDP-L-Fuc:N-acetyl-beta-D-glucosaminide alpha1-6fucosyltransferase activity, involving high performance liquid chromatography (1996), J. Biochem., 120, 385-392.
[Yanagidani 1997] Yanagidani, S.; Uozumi, N.; Ihara, Y.; Miyoshi, E.; Yamaguchi, N.; Taniguchi, N. Purification and cDNA cloning of GDP-L-Fuc:N-acetyl-beta-D-glucosaminide:alpha1-6 fucosyltransferase (alpha1-6 FucT) from human gastric cancer MKN45 cells (1997), J. Biochem., 121, 626-632.
[Breton 1998] Breton, C.; Oriol, R.; Imberty, A. Conserved structural features in eukaryotic and prokaryotic fucosyltransferases (1998), Glycobiology, 8, 87-94.
[Kaminska 1998] Kaminska, J.; Glick, M.C.; Koscielak, J. Purification and characterization of GDP-L-Fuc:N-acetyl beta-D-glucosaminide alpha1->6 fucosyltransferase from human blood platelets (1998), Glycoconjugate J., 15, 783-788.
[Miyoshi 1999] Miyoshi, E.; Noda, K.; Yamaguchi, Y.; Inoue, S.; Ikeda, Y.; Wang, W.; Ko, J.H.; Uozumi, N.; Li, W.; Taniguchi, N. The alpha1-6-fucosyltransferase gene and its biological significance (1999), Biochim. Biophys. Acta, 1473, 9-20.
[Kaminska 2003] Kaminska, J.; Wisniewska, A.; Koscielak, J. Chemical modifications of alpha1,6-fucosyltransferase define amino acid residues of catalytic importance (2003), Biochimie, 85, 303-310.
[Bany-Laszewicz 2004] Bany-Laszewicz, U.; Kaminska, J.; Klimczak-Jajor, E.; Koscielak, J. The activity of alpha1,6-fucosyltransferase during human megakaryocytic differentiation (2004), Cell. Mol. Biol. Lett., 9, 145-152.
[Martinez-Duncker 2004] Martinez-Duncker, I.; Michalski, J.C.; Bauvy, C.; Candelier, J.J.; Mennesson, B.; Codogno, P.; Oriol, R.; Mollicone, R. Activity and tissue distribution of splice variants of alpha6-fucosyltransferase in human embryogenesis (2004), Glycobiology, 14, 13-25.
[Ihara 2006] Ihara, H.; Ikeda, Y.; Taniguchi, N. Reaction mechanism and substrate specificity for nucleotide sugar of mammalian alpha1,6-fucosyltransferase--a large-scale preparation and characterization of recombinant human FUT8 (2006), Glycobiology, 16, 333-342.
[Ihara 2007] Ihara, H.; Ikeda, Y.; Toma, S.; Wang, X.; Suzuki, T.; Gu, J.; Miyoshi, E.; Tsukihara, T.; Honke, K.; Matsumoto, A.; Nakagawa, A.; Taniguchi, N. Crystal structure of mammalian {alpha}1,6-fucosyltransferase, FUT8 (2007), Glycobiology, 17, 455-466.
[Muinelo-Romay 2008] Muinelo-Romay, L.; Vazquez-Martin, C.; Villar-Portela, S.; Cuevas, E.; Gil-Martin, E.; Fernandez-Briera, A. Expression and enzyme activity of alpha(1,6)fucosyltransferase in human colorectal cancer (2008), Int. J. Cancer, 123, 641-646.
[Matsumoto 2009] Matsumoto, K.; Shimizu, C.; Arao, T.; Andoh, M.; Katsumata, N.; Kohno, T.; Yonemori, K.; Koizumi, F.; Yokote, H.; Aogi, K.; Tamura, K.; Nishio, K.; Fujiwara, Y. Identification of predictive biomarkers for response to trastuzumab using plasma FUCA activity and N-glycan identified by MALDI-TOF-MS (2009), J. Proteome Res., 8, 457-462.
[Matsumoto 2008] Matsumoto, K.; Yokote, H.; Arao, T.; Maegawa, M.; Tanaka, K.; Fujita, Y.; Shimizu, C.; Hanafusa, T.; Fujiwara, Y.; Nishio, K. N-Glycan fucosylation of epidermal growth factor receptor modulates receptor activity and sensitivity to epidermal growth factor receptor tyrosine kinase inhibitor (2008), Cancer Sci., 99, 1611-1617.
[Koetzler 2012] Koetzler, M.P.; Blank, S.; Bantleon, F.I.; Spillner, E.; Meyer, B. Donor substrate binding and enzymatic mechanism of human core alpha1,6-fucosyltransferase (FUT8) (2012), Biochim. Biophys. Acta, 1820, 1915-1925.
[Muinelo-Romay 2011] Muinelo-Romay, L.; Villar-Portela, S.; Cuevas, E.; Gil-Martin, E.; Fernandez-Briera, A. Identification of alpha(1,6)fucosylated proteins differentially expressed in human colorectal cancer (2011), BMC Cancer, 11, 508.
[Ihara 2010] Ihara, H.; Hanashima, S.; Okada, T.; Ito, R.; Yamaguchi, Y.; Taniguchi, N.; Ikeda, Y. Fucosylation of chitooligosaccharides by human alpha1,6-fucosyltransferase requires a nonreducing terminal chitotriose unit as a minimal structure (2010), Glycobiology, 20, 1021-1033.
[Sasaki 2013] Sasaki, H.; Toda, T.; Furukawa, T.; Mawatari, Y.; Takaesu, R.; Shimizu, M.; Wada, R.; Kato, D.; Utsugi, T.; Ohtsu, M.; Murakami, Y. alpha-1,6-Fucosyltransferase (FUT8) inhibits hemoglobin production during differentiation of murine and K562 human erythroleukemia cells (2013), J. Biol. Chem., 288, 16839-16847.
[Ihara 2020] Ihara, H.; Okada, T.; Taniguchi, N.; Ikeda, Y. Involvement of the alpha-helical and Src homology 3 domains in the molecular assembly and enzymatic activity of human alpha1,6-fucosyltransferase, FUT8 (2020), Biochim. Biophys. Acta, 1864, 129596 .
[Manabe 2017] Manabe, Y.; Kasahara, S.; Takakura, Y.; Yang, X.; Takamatsu, S.; Kamada, Y.; Miyoshi, E.; Yoshidome, D.; Fukase, K. Development of alpha1,6-fucosyltransferase inhibitors through the diversity-oriented syntheses of GDP-fucose mimics using the coupling between alkyne and sulfonyl azide (2017), Bioorg. Med. Chem., 25, 2844-2850 .
[Yang 2016] Yang, Q.; Wang, L.X. Mammalian alpha-1,6-fucosyltransferase (FUT8) is the sole enzyme responsible for the N-acetylglucosaminyltransferase I-independent core fucosylation of high-mannose N-glycans (2016), J. Biol. Chem., 291, 11064-11071 .
[Yang 2017] Yang, Q.; Zhang, R.; Cai, H.; Wang, L.X. Revisiting the substrate specificity of mammalian alpha1,6-fucosyltransferase reveals that it catalyzes core fucosylation of N-glycans lacking alpha1,3-arm GlcNAc (2017), J. Biol. Chem., 292, 14796-14803 .
[Tomida 2020] Tomida, S.; Takata, M.; Hirata, T.; Nagae, M.; Nakano, M.; Kizuka, Y. The SH3 domain in the fucosyltransferase FUT8 controls FUT8 activity and localization and is essential for core fucosylation (2020), J. Biol. Chem., 295, 7992-8004 .
[Garcia-Garcia 2020] Garcia-Garcia, A.; Ceballos-Laita, L.; Serna, S.; Artschwager, R.; Reichardt, N.C.; Corzana, F.; Hurtado-Guerrero, R. Structural basis for substrate specificity and catalysis of alpha-1,6-fucosyltransferase (2020), Nat. Commun., 11, 973 .